Relations of Homo sapiens SOX13 in Comparative Toxicogenomics Database, through Pathway Commons
Gene-to-gene relations here were derived automatically, often by joining two papers through a shared chemical. They need not mean that one gene acts on the other.

SOX13 has its expression controlled by INS [PMID 28628672]; PPARA [PMID 19710929].
SOX13 is affected by 3-isobutyl-1-methyl-7H-xanthine [PMID 28628672]; 4,4'-sulfonyldiphenol [PMID 31601247]; 5-azacytidine [PMID 20823114]; Aflatoxin B2 alpha [PMID 30157460]; Arsenic Trioxide [PMID 25555879]; CGP 52608 [PMID 28238834]; FR900359 [PMID 37730182]; L-ascorbic acid [PMID 25555879]; Resveratrol [PMID 23557933]; Rosiglitazone [PMID 25572481]; acrylamide [PMID 32763439]; aflatoxin B1 [PMID 28458013, 30157460]; all-trans-retinoic acid [PMID 23724009]; aristolochic acid A [PMID 33212167]; benzo[a]pyrene [PMID 26238291, 27901495, 32234424, 34015484]; bisphenol A [PMID 28628672]; bisphenol F [PMID 28628672]; caffeine [PMID 35688186]; carbamazepine [PMID 25979313]; cisplatin [PMID 27392435]; copper(II) sulfate [PMID 19549813]; cyclosporin A [PMID 20106945]; dexamethasone [PMID 28628672]; dicrotophos [PMID 28302478]; indometacin [PMID 28628672].
SOX13 is affected by lead(0) [PMID 19921347]; leflunomide [PMID 28988120]; perfluorononanoic acid [PMID 32588087]; pirinixic acid [PMID 19710929]; sunitinib [PMID 31533062]; temozolomide [PMID 31758290]; urethane [PMID 28818685]; zoledronic acid [PMID 20977926].
SOX13 is in a complex with RORA.